Crotalid Venoms
Crotalus adamanteus, Comparative Toxicogenomics Database, MeSH D003435

Effects on cell and tissue processes:
- [[oxovanadium IV binds to Hydrazines] which affects regulation of phosphodiesterase I activity] which results in decreased activity of Crotalid Venoms (PMID 19912066)
